Participants:
- an aliphatic sulfonate [aliphatic sulfonate oxoanion]: CHEBI:231625; formula CH2O3SR, charge -1; SMILES *CS(=O)(=O)[O-]
- H2O [water]: CHEBI:15377; formula H2O, charge 0; SMILES O
- 2 x oxidized [4Fe-4S]-[ferredoxin]: GENERIC:18797; reactive part [4Fe-4S](2+) cluster (CHEBI:33722)
- 2 x reduced [4Fe-4S]-[ferredoxin]: GENERIC:18798; reactive part [4Fe-4S](1+) cluster (CHEBI:33723)
- an aldehyde [aldehyde]: CHEBI:17478; formula CHOR, charge 0; SMILES *C=O
- sulfite: CHEBI:17359; formula O3S, charge -2; SMILES O=S([O-])[O-]
- 3 x H(+) [hydron]: CHEBI:15378; formula H, charge 1; SMILES [H+]
Reaction SMILES (left to right): *CS(=O)(=O)[O-].[SH]12[Fe]3[SH]4[Fe]1[SH]1[Fe+]2[SH]3[Fe+]41.[SH]12[Fe]3[SH]4[Fe]1[SH]1[Fe+]2[SH]3[Fe+]41.[H]O[H]>>[SH]12[Fe]3[SH]4[Fe]1[SH]1[Fe]2[SH]3[Fe+]41.[SH]12[Fe]3[SH]4[Fe]1[SH]1[Fe]2[SH]3[Fe+]41.*C([H])=O.O=S([O-])[O-].[H+].[H+].[H+]
Status: approved, chemically balanced.

Enzymes curated in Swiss-Prot (1 proteins, 1 organisms):
- Pyrococcus furiosus (strain ATCC 43587 / DSM 3638 / JCM 8422 / Vc1): wor5, Aliphatic sulfonate oxidoreductase, WOR-like subunit (E7FHH1; experimental; PMID:36269456)

Literature: PMID:36269456

These participants make up RHEA:80647: an aliphatic sulfonate + 2 oxidized [4Fe-4S]-[ferredoxin] + H2O = 2 reduced [4Fe-4S]-[ferredoxin] + an aldehyde + sulfite + 3 H(+)
Cross-references: MetaCyc RXN-24528; KEGG R13385
Comment: RHEA:80647 part of RHEA:80643
General form of 1 reaction(s):
- 2 oxidized [4Fe-4S]-[ferredoxin] + taurine + H2O = aminoacetaldehyde + 2 reduced [4Fe-4S]-[ferredoxin] + sulfite + 3 H(+) (RHEA:80635)
